STAT6: innate immunity interactions
Curated in InnateDB. Organism: Homo sapiens.

- STAT6 binds to CCL26 promoter (transcriptional regulation). electrophoretic mobility shift assay, epithelial cell, colonic adenocarcinoma cell line, PMID 16084752
- STAT6 binds to CCL26 promoter (transcriptional regulation). electrophoretic mobility shift assay, fibroblast, PMID 11544308
- STAT6 physically associates with CCL1 gene (physical association; CCL1 DNA). chromatin immunoprecipitation assay, epithelial cell of lung, lung adenocarcinoma cell line, PMID 21801248
- STAT6 physically associates with CCL11 gene (physical association; CCL11 DNA). chromatin immunoprecipitation assay, epithelial cell of lung, lung adenocarcinoma cell line, PMID 21801248
- STAT6 physically associates with CCL11 promoter (physical association; CCL11 DNA). chromatin immunoprecipitation assay, fibroblast, lung fibroblast, PMID 22573806
- STAT6 physically associates with CCL13 gene (physical association; CCL13 DNA). chromatin immunoprecipitation assay, epithelial cell of lung, lung adenocarcinoma cell line, PMID 21801248
- STAT6 physically associates with CCL17 promoter (physical association; CCL17 DNA). chromatin immunoprecipitation assay, T cell, peripheral blood mononuclear cell, PMID 16810739
- STAT6 physically associates with CCL2 gene (physical association; CCL2 RNA). chromatin immunoprecipitation assay, epithelial cell of lung, lung adenocarcinoma cell line, PMID 21801248
- STAT6 physically associates with CCL7 gene (physical association; CCL7 RNA). chromatin immunoprecipitation assay, epithelial cell of lung, lung adenocarcinoma cell line, PMID 21801248
- STAT6 physically associates with CCL8 gene (physical association; CCL8 DNA). chromatin immunoprecipitation assay, epithelial cell of lung, lung adenocarcinoma cell line, PMID 21801248
- STAT6 physically associates with HNF1A gene (physical association; HNF1A DNA). chromatin immunoprecipitation assay, CD4-positive, alpha-beta T cell, peripheral blood mononuclear cell, PMID 20980261
- STAT6 physically associates with IL19 promoter (physical association; IL19 DNA). chromatin immunoprecipitation assay, epithelial cell, bronchial epithelial cell line, PMID 18539194
- STAT6 physically associates with ITGA2B promoter (physical association; ITGA2B DNA). chromatin immunoprecipitation assay, megakaryocyte, acute megakaryocytic leukemia cell line, PMID 20652946